Dicarboxylic Acids
Mus musculus, Comparative Toxicogenomics Database, MeSH D003998

Dicarboxylic Acids results in decreased expression of protein:
- Agtr1a (PMID 21825224)

Interactions in context:
- ACOT4 protein affects the metabolism of Dicarboxylic Acids (PMID 16141203)
